The Optineurin (OPTN) Family (TC 8.A.157)

Transporter Classification Database family. Class 8: Accessory Factors Involved in Transport; subclass 8.A: Auxiliary transport proteins.

The Optineurin (OPTN) Family Optineurin plays an important role in the maintenance of the Golgi complex, in membrane trafficking and in exocytosis, through its interaction with myosin VI and Rab8 (Fifita et al. 2017). It links myosin VI to the Golgi complex and plays an important role in Golgi ribbon formation (Fifita et al. 2017). Overexpressed mutant optineurin(E50K) induces retinal ganglion cells apoptosis via the mitochondrial pathway (Meng et al. 2012). OPTN gene therapy may be a strategy to increase autophagy and protect mitochondria, preventing the progression of ALS (Wen et al. 2023).